Class: enzyme

Ligands:
NVP-BHG712 (binding; pKd 6.2; human; PMID 29928781)

Target: TBC1 domain family member 15
Family: RAS subfamily
Genes: human TBC1D15; mouse Tbc1d15; rat Tbc1d15